# DNMT1
Type: protein
Organism: Homo sapiens
Identifier: P26358
Protein name: DNA (cytosine-5)-methyltransferase 1

Curated causal relations that act on it:
- MECP2 (Methyl-CpG-binding protein 2) up-regulates the activity of DNMT1 by binding.
  Evidence (PMID 12473678; Homo sapiens, HEK-293 cell): Thus, these results indicate that MeCP2-interacting Dnmt1 has significant maintenance DNA methyltransferase activity and that MeCP2 does not vanish Dnmt1 enzymatic activity.
- AKT (protein family: AKT1, AKT2, AKT3) up-regulates DNMT1 by phosphorylation at Ser143 (RTPRRSKsDGEAKPE).
  Evidence (PMID 21151116; Homo sapiens): Akt1 kinase colocalizes and directly interacts with dnmt1 and phosphorylates ser143. Phosphorylated dnmt1 peaks during dna synthesis, before dnmt1 methylation. Depletion of akt1 or overexpression of dominant-negative akt1 increases methylated dnmt1, resulting in a decrease in dnmt1 abundance. In mammalian cells, phosphorylated dnmt1 is more stable than methylated dnmt1.
- AKT1 (RAC-alpha serine/threonine-protein kinase) up-regulates DNMT1 by phosphorylation at Ser143 (RTPRRSKsDGEAKPE).
  Evidence (PMID 21151116; Homo sapiens): Akt1 kinase colocalizes and directly interacts with dnmt1 and phosphorylates ser143. Phosphorylated dnmt1 peaks during dna synthesis, before dnmt1 methylation. Depletion of akt1 or overexpression of dominant-negative akt1 increases methylated dnmt1, resulting in a decrease in dnmt1 abundance. In mammalian cells, phosphorylated dnmt1 is more stable than methylated dnmt1.
- CDK1 (Cyclin-dependent kinase 1) up-regulates DNMT1 by phosphorylation at Ser154 (AKPEPSPsPRITRKS).
  Evidence (PMID 21565170; Homo sapiens): We report that cyclin-dependent kinases (cdks) 1, 2 and 5 can phosphorylate ser154 of human dnmt1 in vitro. Further evidence of phosphorylation of endogenous dnmt1 at position 154 by cdks is also found in 293 cells treated with roscovitine, a specific inhibitor of cdk1, 2 and 5
- CDK2 (Cyclin-dependent kinase 2) up-regulates DNMT1 by phosphorylation at Ser154 (AKPEPSPsPRITRKS).
  Evidence (PMID 21565170; Homo sapiens): We report that cyclin-dependent kinases (cdks) 1, 2 and 5 can phosphorylate ser154 of human dnmt1 in vitro. Further evidence of phosphorylation of endogenous dnmt1 at position 154 by cdks is also found in 293 cells treated with roscovitine, a specific inhibitor of cdk1, 2 and 5
- CDK5 (Cyclin-dependent kinase 5) up-regulates DNMT1 by phosphorylation at Ser154 (AKPEPSPsPRITRKS).
  Evidence (PMID 21565170; Homo sapiens): We report that cyclin-dependent kinases (cdks) 1, 2 and 5 can phosphorylate ser154 of human dnmt1 in vitro. Further evidence of phosphorylation of endogenous dnmt1 at position 154 by cdks is also found in 293 cells treated with roscovitine, a specific inhibitor of cdk1, 2 and 5
- NANOG (Homeobox protein NANOG) increases the expression of DNMT1 by transcriptional regulation.
  Evidence (PMID 22795133; Homo sapiens, mesenchymal stem cell): Oct4 and Nanog upregulate Dnmt1 through direct binding to its promoter, thereby leading to the repressed expression of p16 and p21 and genes associated with development and lineage differentiation
- POU5F1 (POU domain, class 5, transcription factor 1) increases the expression of DNMT1 by transcriptional regulation.
  Evidence (PMID 22795133; Homo sapiens): Oct4 and Nanog upregulate Dnmt1 through direct binding to its promoter, thereby leading to the repressed expression of p16 and p21 and genes associated with development and lineage differentiation
- RBBP7 (Histone-binding protein RBBP7) down-regulates the activity of DNMT1 by binding.
  Evidence (PMID 28143904; in vitro): AMPK inhibited DNMT1 through phosphorylation of Ser730 in DNMT1 and Ser314 in RBBP7 association with RBBP7 could inhibit DNMT1
- 5-aza-2'-deoxycytidine (chemical) down-regulates the activity of DNMT1 by chemical inhibition.
  Evidence (PMID 14585280; Homo sapiens): Both Azacitidine and Decitabine may also exert antitumor activity through induction of DNA hypomethylation, by forming a covalent complex with the major DNA methyltransferase (now termed DNMT1).Azacitidine and Decitabine effectively deplete the cell of functional DNA methylating activity, which results in profound hypomethylation after several rounds of DNA replication (Fig. 2). DNMT1 is considered a bona fide anticancer target at different levels
- 5-azacytidine (chemical) down-regulates the activity of DNMT1 by chemical inhibition.
  Evidence (PMID 14585280; Homo sapiens): Both Azacitidine and Decitabine may also exert antitumor activity through induction of DNA hypomethylation, by forming a covalent complex with the major DNA methyltransferase (now termed DNMT1).Azacitidine and Decitabine effectively deplete the cell of functional DNA methylating activity, which results in profound hypomethylation after several rounds of DNA replication (Fig. 2). DNMT1 is considered a bona fide anticancer target at different levels
- AMPK (complex: PRKAB2, PRKAG1, PRKAA2, PRKAA1, PRKAG3, PRKAG2, PRKAB1) down-regulates the activity of DNMT1 by phosphorylation at Ser714 (DNIPEMPsPKKMHQG).
  Evidence (PMID 28143904; in vitro): Together, these results indicate that AMPK phosphorylated DNMT1-Ser730, RBBP7-Ser314, and HAT1-Ser190 AMPK decreased DNMT1 activity
- GSK3B (Glycogen synthase kinase-3 beta) down-regulates the quantity of DNMT1 by phosphorylation.
  Evidence (PMID 20093774; Homo sapiens): We determined that in a human lung cell line, glycogen synthase kinase 3beta (GSK3beta) phosphorylated DNMT1 to recruit beta-transducin repeat-containing protein (betaTrCP), resulting in DNMT1 degradation, and that NNK activated AKT, inhibiting GSK3beta function and thereby attenuating DNMT1 degradation.
- PRKAA1 (5'-AMP-activated protein kinase catalytic subunit alpha-1) down-regulates the activity of DNMT1 by phosphorylation at Ser714 (DNIPEMPsPKKMHQG).
  Evidence (PMID 28143904; in vitro): Together, these results indicate that AMPK phosphorylated DNMT1-Ser730, RBBP7-Ser314, and HAT1-Ser190 AMPK decreased DNMT1 activity
- HDAC1 (Histone deacetylase 1) represses the expression of DNMT1 by transcriptional regulation (indirect).
  Evidence (PMID 23242655; Homo sapiens): Our previous studies demonstrated that mutant p53 along with repression complex proteins including DNMT1, HDAC1 and MeCP2 is associated with ER-negative promoter in MDA-MB-468 cells.